A KEGG ortholog group

The ortholog described above: HAUS augmin-like complex subunit 1
KEGG ortholog K16584
Symbol: HAUS1, AUG1

Genes in model organisms
  Homo sapiens (human): HAUS1
  Arabidopsis thaliana (thale cress): AUG1
  Rattus norvegicus (rat): Haus1
  Oryza sativa japonica (Japanese rice): 4345035
